Left side:
- dTMP [dTMP(2−)]: CHEBI:63528; formula C10H13N2O8P, charge -2; SMILES Cc1cn([C@H]2C[C@H](O)[C@@H](COP(=O)([O-])[O-])O2)c(=O)[nH]c1=O
- dGTP [dGTP(4−)]: CHEBI:61429; formula C10H12N5O13P3, charge -4; SMILES Nc1nc2c(ncn2[C@H]2C[C@H](O)[C@@H](COP(=O)([O-])OP(=O)([O-])OP(=O)([O-])[O-])O2)c(=O)[nH]1
Right side:
- dGDP [dGDP(3−)]: CHEBI:58595; formula C10H12N5O10P2, charge -3; SMILES Nc1nc2c(ncn2[C@H]2C[C@H](O)[C@@H](COP(=O)([O-])OP(=O)([O-])[O-])O2)c(=O)[nH]1
- dTDP [dTDP(3−)]: CHEBI:58369; formula C10H13N2O11P2, charge -3; SMILES Cc1cn([C@H]2C[C@H](O)[C@@H](COP(=O)([O-])OP(=O)([O-])[O-])O2)c(=O)[nH]c1=O
Reaction SMILES (left to right): CC1=CN([C@H]2C[C@H](O)[C@@H](COP(=O)([O-])[O-])O2)C(=O)NC1=O.N/C1=N/C2=C(N=CN2[C@H]2C[C@H](O)[C@@H](COP(=O)([O-])OP(=O)([O-])OP(=O)([O-])[O-])O2)C(=O)N1>>N/C1=N/C2=C(N=CN2[C@H]2C[C@H](O)[C@@H](COP(=O)([O-])OP(=O)([O-])[O-])O2)C(=O)N1.CC1=CN([C@H]2C[C@H](O)[C@@H](COP(=O)([O-])OP(=O)([O-])[O-])O2)C(=O)NC1=O
Status: approved, chemically balanced.

Enzymes curated in Swiss-Prot (1 proteins, 1 organisms):
- Escherichia phage T7 (Bacteriophage T7): 1.7, Nucleotide kinase gp1.7 (P03781; physiological direction left-to-right; experimental; PMID:20497505)

Literature: PMID:38518117, PMID:20497505

These participants make up RHEA:62148: dTMP + dGTP = dGDP + dTDP
Gene Ontology function: GO:0106367 deoxynucleoside phosphate kinase activity, dGTP as phosphate donor
Specific form of: a 2'-deoxyribonucleoside 5'-phosphate + dGTP = a 2'-deoxyribonucleoside 5'-diphosphate + dGDP (RHEA:62128)
